Equation: trans-2-coumarate + UDP-alpha-D-glucose = trans-beta-D-glucosyl-2-hydroxycinnamate + UDP + H(+)
Left side:
- trans-2-coumarate: CHEBI:12875; formula C9H7O3, charge -1; SMILES O=C([O-])/C=C/c1ccccc1O
- UDP-alpha-D-glucose [UDP-α-D-glucose(2−)]: CHEBI:58885; formula C15H22N2O17P2, charge -2; SMILES O=c1ccn([C@@H]2O[C@H](COP(=O)([O-])OP(=O)([O-])O[C@H]3O[C@H](CO)[C@@H](O)[C@H](O)[C@H]3O)[C@@H](O)[C@H]2O)c(=O)[nH]1
Right side:
- trans-beta-D-glucosyl-2-hydroxycinnamate [trans-β-D-glucosyl-2-hydroxycinnamate]: CHEBI:58181; formula C15H17O8, charge -1; SMILES O=C([O-])/C=C/c1ccccc1O[C@@H]1O[C@H](CO)[C@@H](O)[C@H](O)[C@H]1O
- UDP [UDP(3−)]: CHEBI:58223; formula C9H11N2O12P2, charge -3; SMILES O=c1ccn([C@@H]2O[C@H](COP(=O)([O-])OP(=O)([O-])[O-])[C@@H](O)[C@H]2O)c(=O)[nH]1
- H(+) [hydron]: CHEBI:15378; formula H, charge 1; SMILES [H+]
Reaction SMILES (left to right): O=C([O-])/C=C/C1=C(O)C=CC=C1.O=C1C=CN([C@@H]2O[C@H](COP(=O)([O-])OP(=O)([O-])O[C@H]3O[C@H](CO)[C@@H](O)[C@H](O)[C@H]3O)[C@@H](O)[C@H]2O)C(=O)N1>>O=C([O-])/C=C/C1=C(O[C@@H]2O[C@H](CO)[C@@H](O)[C@H](O)[C@H]2O)C=CC=C1.O=C1C=CN([C@@H]2O[C@H](COP(=O)([O-])OP(=O)([O-])[O-])[C@@H](O)[C@H]2O)C(=O)N1.[H+]
Status: approved, chemically balanced.

Literature: PMID:16661155

Enzyme classification: EC 2.4.1.114, 2-coumarate O-beta-glucosyltransferase
Gene Ontology function: GO:0047212 2-coumarate O-beta-glucosyltransferase activity
Cross-references: MetaCyc 2.4.1.114-RXN; KEGG R03710
Rhea entry RHEA:10236.
